Relations of Homo sapiens PXDNL in Comparative Toxicogenomics Database, through Pathway Commons

PXDNL is affected by Aflatoxin B2 alpha [PMID 30157460]; Resveratrol [PMID 23557933]; aflatoxin B1 [PMID 30157460]; benzo[a]pyrene [PMID 27901495, 30157460]; benzo[e]pyrene [PMID 30157460]; bisphenol A [PMID 31601247]; doxorubicin [PMID 29803840]; folic acid [PMID 21867686]; fulvestrant [PMID 31601247]; methapyrilene [PMID 30157460]; paraquat [PMID 22996356]; quercetin [PMID 22996356].